Haecon_GEMv05: Fatty acid biosynthesis
Organism: Haemonchus contortus
70 reactions and 17 genes.

1. palmitoyl-CoA hydrolase (MAR00709), EC 3.1.2.2, 3.1.2.22
   H2O + palmitoyl-CoA → CoA + H+ + palmitate  (peroxisome)
   Genes: V3C99_003195 or V3C99_003238 or V3C99_017659
   Evidence: PMID 10092594, 6151837

2. dodecanoyl-[acyl-carrier-protein] hydrolase (MAR02172), EC 3.1.2.14, 3.1.2.21
   dodecanoyl-[ACP] + H2O → [ACP] + H+ + lauric acid  (cytosol)
   Genes: V3C99_017408

3. acetyl-CoA:[acyl-carrier-protein] S-acetyltransferase (MAR02150), EC 2.3.1.85
   [ACP] + acetyl-CoA → acetyl-[ACP] + CoA  (cytosol)
   Genes: V3C99_017408
   Evidence: PMID 11750882, 4452359, 6137188, 7567999, 7834997, 8962082

4. Malonyl-CoA:[acyl-carrier-protein] S-malonyltransferase (MAR02151), EC 2.3.1.85, 2.3.1.39
   [ACP] + malonyl-CoA → CoA + malonyl-[ACP]  (cytosol)
   Genes: V3C99_012063 or V3C99_017408
   Evidence: PMID 11750882, 12882974, 4452359, 6137188, 7567999, 7834997, 8962082

5. 3-Oxoacyl-Acp Synthase, Mitochondrial Polyunsaturated Fatty Acid Biosynthesis (MAR02322), EC 2.3.1.85
   H+ + hexadecanoyl-[ACP] + malonyl-[ACP] → [ACP] + CO2 + 3-Oxostearoyl-ACP  (cytosol)
   Genes: V3C99_004091
   Evidence: PMID 11750882, 4452359, 6137188, 7567999, 7834997, 8962082

6. Fatty Acid Synthase Polyunsaturated Fatty Acid Biosynthesis (MAR02323), EC 2.3.1.85
   H+ + NADPH + 3-Oxostearoyl-ACP → NADP+ + 3-Hydroxystearoyl-ACP  (cytosol)
   Genes: V3C99_017408
   Evidence: PMID 11750882, 4452359, 6137188, 7567999, 7834997, 8962082

7. Fatty Acid Synthase Polyunsaturated Fatty Acid Biosynthesis (MAR02325), EC 2.3.1.85
   3-Hydroxystearoyl-ACP → H2O + (2E)-Octadecenoyl-ACP  (cytosol)
   Genes: V3C99_017408
   Evidence: PMID 7567999

8. Fatty Acid Synthase Polyunsaturated Fatty Acid Biosynthesis (MAR02327), EC 2.3.1.85
   H+ + NADPH + (2E)-Octadecenoyl-ACP → NADP+ + Stearoyl-ACP  (cytosol)
   Genes: V3C99_017408
   Evidence: PMID 7567999

9. tetradecanoyl-[acyl-carrier protein] hydrolase (MAR02177), EC 3.1.2.14, 2.3.1.85
   H2O + tetradecanoyl-[ACP] → [ACP] + H+ + myristic acid  (cytosol)
   Genes: V3C99_017408

10. hexadecanoyl-[acyl-carrier protein] hydrolase (MAR02182), EC 3.1.2.14, 2.3.1.85
   H2O + hexadecanoyl-[ACP] → [ACP] + H+ + palmitate  (cytosol)
   Genes: V3C99_017408
   Evidence: PMID 7567999

11. Fas180 (MAR11305), EC 2.7.1.91
   3 H+ + malonyl-CoA + 2 NADPH + palmitate → CO2 + CoA + H2O + 2 NADP+ + stearate  (cytosol)
   Evidence: PMID 22041191

12. MAR02248, EC 3.1.2.14, 2.3.1.85
   H2O + tridecanoyl-[ACP] → [ACP] + H+ + tridecylic acid  (cytosol)
   Genes: V3C99_017408

13. MAR02253, EC 3.1.2.14, 2.3.1.85
   H2O + pentadecanoyl-[ACP] → [ACP] + H+ + pentadecylic acid  (cytosol)
   Genes: V3C99_017408

14. MAR02258, EC 3.1.2.14, 2.3.1.85
   H2O + heptadecanoyl-[ACP] → [ACP] + H+ + margaric acid  (cytosol)
   Genes: V3C99_017408

15. Fatty Acyl Coenzyme A Desaturase (N-C18:2CoA -> N-C18:3CoA) (MAR00145), EC 1.14.19.1
   H+ + linolenoyl-CoA + NADH + O2 → (6Z,9Z,12Z,15Z)-octadecatetraenoyl-CoA + 2 H2O + NAD+  (cytosol)
   Genes: V3C99_008394 or V3C99_010365

16. Fatty-Acyl Coenzyme A Elongation (N-C20:4CoA) (MAR00745), EC 2.3.1.86
   (6Z,9Z,12Z,15Z)-octadecatetraenoyl-CoA + 5 H+ + malonyl-CoA + 4 NADPH + O2 → (8Z,11Z,14Z,17Z)-eicosatetraenoyl-CoA + CO2 + CoA + 3 H2O + 4 NADP+  (cytosol)
   Genes: V3C99_007688 or V3C99_008382 or V3C99_008516
   Evidence: PMID 11138005, 15189125

17. Fatty Acyl Coenzyme A Desaturase (N-C20:4CoA -> N-C20:5CoA) (MAR00186), EC 1.14.19.1
   (8Z,11Z,14Z,17Z)-eicosatetraenoyl-CoA + H+ + NADH + O2 → (5Z,8Z,11Z,14Z,17Z)-eicosapentaenoyl-CoA + 2 H2O + NAD+  (cytosol)
   Genes: V3C99_008394 or V3C99_010365

18. Fatty-Acyl Coenzyme A Elongation (N-C20:5CoA) (MAR00749), EC 2.3.1.86
   (5Z,8Z,11Z,14Z,17Z)-eicosapentaenoyl-CoA + 5 H+ + malonyl-CoA + 4 NADPH + O2 → (7Z,10Z,13Z,16Z,19Z)-docosapentaenoyl-CoA + CO2 + CoA + 3 H2O + 4 NADP+  (cytosol)
   Genes: V3C99_007688 or V3C99_008382 or V3C99_008516
   Evidence: PMID 11138005, 15189125

19. Fatty Acyl Coenzyme A Desaturase (N-C18:2CoA -> N-C18:3CoA) (MAR00152), EC 1.14.99.25
   H+ + linoleoyl-CoA + NADH + O2 → gamma-linolenoyl-CoA + 2 H2O + NAD+  (cytosol)
   Genes: V3C99_008394 or V3C99_010365

20. Fatty-Acyl Coenzyme A Elongation (N-C18:3CoA) (MAR00743), EC 2.3.1.86
   gamma-linolenoyl-CoA + 5 H+ + malonyl-CoA + 4 NADPH + O2 → CO2 + CoA + dihomo-gamma-linolenoyl-CoA + 3 H2O + 4 NADP+  (cytosol)
   Genes: V3C99_007688 or V3C99_008382 or V3C99_008516
   Evidence: PMID 11138005, 15189125

21. Fatty Acyl Coenzyme A Desaturase (N-C20:3CoA -> N-C20:4CoA) (MAR00181), EC 1.14.19.1
   dihomo-gamma-linolenoyl-CoA + H+ + NADH + O2 → arachidonyl-CoA + 2 H2O + NAD+  (cytosol)
   Genes: V3C99_008394 or V3C99_010365

22. Fatty-Acyl Coenzyme A Elongation (N-C20:4CoA) (MAR00747), EC 2.3.1.86
   arachidonyl-CoA + 5 H+ + malonyl-CoA + 4 NADPH + O2 → (7Z,10Z,13Z,16Z)-docosatetraenoyl-CoA + CO2 + CoA + 3 H2O + 4 NADP+  (cytosol)
   Genes: V3C99_007688 or V3C99_008382 or V3C99_008516
   Evidence: PMID 11138005, 15189125

23. Fatty Acyl Coenzyme A Desaturase (N-C22:4CoA -> N-C22:5CoA) (MAR00205), EC 1.14.19.1
   H+ + NADH + O2 + (7Z,10Z,13Z,16Z)-docosatetraenoyl-CoA → (4Z,7Z,10Z,13Z,16Z)-docosapentaenoyl-CoA + 2 H2O + NAD+  (peroxisome)

24. Fatty Acyl Coenzyme A Desaturase (N-C22:5CoA -> N-C22:6CoA) (MAR00218), EC 1.14.19.1
   H+ + NADH + O2 + (7Z,10Z,13Z,16Z,19Z)-docosapentaenoyl-CoA → (4Z,7Z,10Z,13Z,16Z,19Z)-docosahexaenoyl-CoA + 2 H2O + NAD+  (peroxisome)

25. Fatty Acyl Coenzyme A Synthase (N-C8:0CoA), Lumped Reaction (MAR01036), EC 2.3.1.86
   acetyl-CoA + 9 H+ + 3 malonyl-CoA + 6 NADPH → 3 CO2 + 3 CoA + 3 H2O + 6 NADP+ + octanoyl-CoA  (cytosol)
   Genes: V3C99_017408
   Evidence: PMID 11756679, 15507492, 2669958

26. Fatty Acyl Coenzyme A Synthase (N-C10:0CoA) (MAR01012), EC 2.3.1.86
   3 H+ + malonyl-CoA + 2 NADPH + octanoyl-CoA → CO2 + CoA + decanoyl-CoA + H2O + 2 NADP+  (cytosol)
   Evidence: PMID 11756679, 15507492, 2669958

27. Fatty-Acyl Coenzyme A Synthase (N-C12:0CoA) (MAR01019), EC 2.3.1.86
   decanoyl-CoA + 3 H+ + malonyl-CoA + 2 NADPH → CO2 + CoA + H2O + lauroyl-CoA + 2 NADP+  (cytosol)
   Evidence: PMID 11756679, 15507492

28. Fatty-Acyl Coenzyme A Synthase (N-C14:0CoA) (MAR01024), EC 2.3.1.86
   3 H+ + lauroyl-CoA + malonyl-CoA + 2 NADPH → CO2 + CoA + H2O + myristoyl-CoA + 2 NADP+  (cytosol)
   Evidence: PMID 11756679, 15507492, 2669958

29. Fatty-Acyl Coenzyme A Synthase (N-C16:0CoA) (MAR01031), EC 2.3.1.86
   3 H+ + malonyl-CoA + myristoyl-CoA + 2 NADPH → CO2 + CoA + H2O + 2 NADP+ + palmitoyl-CoA  (cytosol)
   Evidence: PMID 11756679, 15507492, 2669958

30. Palmitoyl Coenzyme A Desaturase (N-C16:0CoA -> N-C16:1CoA) (MAR00144), EC 1.14.19.1
   H+ + NADH + O2 + palmitoyl-CoA → 2 H2O + NAD+ + palmitoleoyl-CoA  (cytosol)
   Genes: V3C99_007524 or V3C99_007782
   Evidence: PMID 14967823

31. MAR03618, EC 2.3.1.16
   H+ + malonyl-CoA + palmitoleoyl-CoA → CO2 + CoA + 3-Oxo-Cis-9-Octadecenoyl Coenzyme A  (cytosol)
   Genes: V3C99_007688 or V3C99_008382 or V3C99_008516
   Evidence: PMID 10970790

32. MAR03620, EC 2.3.1.16
   H+ + NADPH + 3-Oxo-Cis-9-Octadecenoyl Coenzyme A ⇌ NADP+ + 3(S)-Hydroxy-Cis-9-Octadecenoyl Coenzyme A  (cytosol)
   Evidence: PMID 10970790

33. MAR03623, EC 4.2.1.17
   3(S)-Hydroxy-Cis-9-Octadecenoyl Coenzyme A ⇌ H2O + Trans,Cis-2,9-Octadecadienoyl Coenzyme A  (cytosol)
   Evidence: PMID 10970790, 11567032, 2114179

34. MAR03745, EC 5.1.99.4
   H+ + NADPH + Trans,Cis-2,9-Octadecadienoyl Coenzyme A ⇌ NADP+ + oleoyl-CoA  (cytosol)
   Evidence: PMID 10970790

35. Fatty Acyl Coenzyme A Desaturase (N-C18:1CoA -> N-C18:2CoA) (MAR00149), EC 1.14.99.25
   H+ + NADH + O2 + oleoyl-CoA → (6Z,9Z)-octadecadienoyl-CoA + 2 H2O + NAD+  (cytosol)
   Genes: V3C99_008394 or V3C99_010365

36. Fatty-Acyl Coenzyme A Synthase (N-C18:0CoA) (MAR01032), EC 2.3.1.86
   3 H+ + malonyl-CoA + 2 NADPH + palmitoyl-CoA → CO2 + CoA + H2O + 2 NADP+ + stearoyl-CoA  (cytosol)
   Evidence: PMID 11756679, 15507492, 2669958

37. Stearoyl Coenzyme A Desaturase (N-C18:0CoA -> N-C18:1CoA) (MAR00146), EC 1.14.19.1
   H+ + NADH + O2 + stearoyl-CoA → 2 H2O + NAD+ + oleoyl-CoA  (cytosol)
   Genes: V3C99_007524 or V3C99_007782
   Evidence: PMID 14967823

38. Stearoyl Coenzyme A Desaturase (N-C18:0CoA -> N-C18:1CoA) (MAR00147), EC 1.14.19.1
   H+ + NADH + O2 + stearoyl-CoA → 2 H2O + NAD+ + 11-Octadecenoyl Coenzyme A  (cytosol)
   Genes: V3C99_007524 or V3C99_007782
   Evidence: PMID 14967823

39. Fatty Acyl Coenzyme A Desaturase (N-C18:1CoA -> N-C18:2CoA) (MAR00150), EC 1.14.19.1
   H+ + NADH + O2 + 11-Octadecenoyl Coenzyme A → (6Z,9Z)-octadecadienoyl-CoA + 2 H2O + NAD+  (cytosol)
   Genes: V3C99_008394 or V3C99_010365

40. Stearoyl Coenzyme A Desaturase (N-C18:0CoA -> N-C18:1CoA) (MAR00148), EC 1.14.19.1
   H+ + NADH + O2 + stearoyl-CoA → (2E)-octadecenoyl-CoA + 2 H2O + NAD+  (cytosol)
   Genes: V3C99_007524 or V3C99_007782
   Evidence: PMID 14967823

41. Fatty Acyl Coenzyme A Desaturase (N-C18:1CoA -> N-C18:2CoA) (MAR00151), EC 1.14.99.25
   (2E)-octadecenoyl-CoA + H+ + NADH + O2 → (6Z,9Z)-octadecadienoyl-CoA + 2 H2O + NAD+  (cytosol)
   Genes: V3C99_008394 or V3C99_010365

42. Desaturation of Myristic Acid to 9-Tetradecenoic Acid (MAR09938), EC 1.14.19.1
   H+ + myristoyl-CoA + NADH + O2 → 2 H2O + NAD+ + Tetradecenoyl Coenzyme A (N-C14:1)  (cytosol)
   Genes: V3C99_008394 or V3C99_010365

43. B-Ketoacyl Synthetase (Palmitate, N-C16:0) (MAR01471), EC 2.3.1.85
   acetyl-CoA + 20 H+ + 7 malonyl-CoA + 14 NADPH → 7 CO2 + 8 CoA + 6 H2O + 14 NADP+ + palmitate  (cytosol)
   Evidence: PMID 11756679, 15507492, 2669958

44. Palmitoyl Coenzyme A Hydrolase (MAR02487), EC 3.1.2.2
   H2O + stearoyl-CoA ⇌ CoA + H+ + stearate  (mitochondria)
   Genes: V3C99_017659
   Evidence: PMID 10092594, 10578051, 16103133, 16940157, 9153233

45. Palmitoyl Coenzyme A Hydrolase (MAR02488), EC 3.1.2.2
   H2O + stearoyl-CoA ⇌ CoA + H+ + stearate  (peroxisome)
   Genes: V3C99_013654 or V3C99_015552 or V3C99_017659
   Evidence: PMID 10092594, 10578051, 16103133, 16940157, 9153233

46. Palmitoyl Coenzyme A Hydrolase (MAR02500), EC 3.1.2.2
   eicosanoyl-CoA + H2O ⇌ CoA + H+ + eicosanoate  (mitochondria)
   Genes: V3C99_017659
   Evidence: PMID 10092594, 10578051, 16103133, 16940157, 9153233

47. Palmitoyl Coenzyme A Hydrolase (MAR02502), EC 3.1.2.2
   eicosanoyl-CoA + H2O ⇌ CoA + H+ + eicosanoate  (peroxisome)
   Genes: V3C99_013654 or V3C99_015552 or V3C99_017659
   Evidence: PMID 10092594, 10578051, 16103133, 16940157, 9153233

48. Palmitoyl Coenzyme A Hydrolase (MAR02504), EC 3.1.2.2
   docosanoyl-CoA + H2O ⇌ CoA + H+ + behenic acid  (mitochondria)
   Genes: V3C99_017659
   Evidence: PMID 10092594, 10578051, 16103133, 16940157, 9153233

49. Palmitoyl Coenzyme A Hydrolase (MAR02506), EC 3.1.2.2
   docosanoyl-CoA + H2O ⇌ CoA + H+ + behenic acid  (peroxisome)
   Genes: V3C99_013654 or V3C99_015552 or V3C99_017659
   Evidence: PMID 10092594, 10578051, 16103133, 16940157, 9153233

50. Palmitoyl Coenzyme A Hydrolase (MAR02507), EC 3.1.2.2
   H2O + tetracosanoyl-CoA ⇌ CoA + H+ + lignocerate  (mitochondria)
   Genes: V3C99_017659
   Evidence: PMID 10092594, 10578051, 16103133, 16940157, 9153233

51. Palmitoyl Coenzyme A Hydrolase (MAR02508), EC 3.1.2.2
   H2O + tetracosanoyl-CoA ⇌ CoA + H+ + lignocerate  (peroxisome)
   Genes: V3C99_013654 or V3C99_015552 or V3C99_017659
   Evidence: PMID 10092594, 10578051, 16103133, 16940157, 9153233

52. MAR02519, EC 2.3.1.199
   H+ + malonyl-CoA + palmitoyl-CoA → CO2 + CoA + 3-oxooctadecanoyl-CoA  (endoplasmic reticulum)
   Genes: V3C99_007688 or V3C99_008382 or V3C99_008516 or V3C99_009904
   Evidence: PMID 10479480

53. MAR02521, EC 2.7.4.9
   H+ + NADPH + 3-oxooctadecanoyl-CoA ⇌ NADP+ + 3-hydroxyoctadecanoyl-CoA  (endoplasmic reticulum)
   Genes: V3C99_009904
   Evidence: PMID 10479480

54. MAR02525, EC 2.7.4.6
   H+ + NADPH + (2E)-octadecenoyl-CoA ⇌ NADP+ + stearoyl-CoA  (nucleus)
   Genes: V3C99_006593
   Evidence: PMID 10479480

55. MAR03619, EC 2.3.1.16
   H+ + malonyl-CoA + palmitoleoyl-CoA → CO2 + CoA + 3-Oxo-Cis-9-Octadecenoyl Coenzyme A  (endoplasmic reticulum)
   Genes: V3C99_007688 or V3C99_008382 or V3C99_008516 or V3C99_009904
   Evidence: PMID 10970790

56. MAR03621, EC 4.2.1.17
   H+ + NADPH + 3-Oxo-Cis-9-Octadecenoyl Coenzyme A ⇌ NADP+ + 3(S)-Hydroxy-Cis-9-Octadecenoyl Coenzyme A  (endoplasmic reticulum)
   Genes: V3C99_009904
   Evidence: PMID 10970790

57. MAR03624, EC 4.2.1.17
   3(S)-Hydroxy-Cis-9-Octadecenoyl Coenzyme A ⇌ H2O + Trans,Cis-2,9-Octadecadienoyl Coenzyme A  (endoplasmic reticulum)
   Genes: V3C99_009904
   Evidence: PMID 10970790, 11567032, 2114179

58. MAR03749
   H+ + NADPH + Trans,Cis-2,9-Octadecadienoyl Coenzyme A ⇌ NADP+ + oleoyl-CoA  (endoplasmic reticulum)
   Genes: V3C99_009904
   Evidence: PMID 10970790

59. MAR03604
   H+ + malonyl-CoA + oleoyl-CoA → CO2 + CoA + 3-oxo-11-cis-eicosenoyl-CoA  (endoplasmic reticulum)
   Genes: V3C99_007688 or V3C99_008382 or V3C99_008516 or V3C99_009904
   Evidence: PMID 10970790

60. MAR03607
   H+ + NADPH + 3-oxo-11-cis-eicosenoyl-CoA ⇌ NADP+ + 3(S)-hydroxy-11-cis-eicosenoyl-CoA  (endoplasmic reticulum)
   Genes: V3C99_009904
   Evidence: PMID 10970790

61. MAR03608
   3(S)-hydroxy-11-cis-eicosenoyl-CoA ⇌ H2O + trans,cis-2,11-eicosadienoyl-CoA  (endoplasmic reticulum)
   Genes: V3C99_009904
   Evidence: PMID 10970790

62. MAR03609
   H+ + NADPH + trans,cis-2,11-eicosadienoyl-CoA ⇌ (11Z)-eicosenoyl-CoA + NADP+  (endoplasmic reticulum)
   Genes: V3C99_009904
   Evidence: PMID 10970790

63. MAR03605
   (11Z)-eicosenoyl-CoA + H+ + malonyl-CoA → CO2 + CoA + 3-oxo-13cis-docosenoyl-CoA  (endoplasmic reticulum)
   Genes: V3C99_007688 or V3C99_008382 or V3C99_008516 or V3C99_009904
   Evidence: PMID 10970790

64. MAR03610
   H+ + NADPH + 3-oxo-13cis-docosenoyl-CoA ⇌ NADP+ + 3(S)-hydroxy-13-cis-docosenoyl-CoA  (endoplasmic reticulum)
   Genes: V3C99_009904
   Evidence: PMID 10970790

65. MAR03611
   3(S)-hydroxy-13-cis-docosenoyl-CoA ⇌ H2O + trans,cis-2,13-docosadienoyl-CoA  (endoplasmic reticulum)
   Genes: V3C99_009904
   Evidence: PMID 10970790

66. MAR03612
   H+ + NADPH + trans,cis-2,13-docosadienoyl-CoA ⇌ (13Z)-docosenoyl-CoA + NADP+  (endoplasmic reticulum)
   Genes: V3C99_009904
   Evidence: PMID 10970790

67. MAR03606
   (13Z)-docosenoyl-CoA + H+ + malonyl-CoA → CO2 + CoA + 3-oxo-cis-15-tetracosaenoyl-CoA  (endoplasmic reticulum)
   Genes: V3C99_007688 or V3C99_008382 or V3C99_008516 or V3C99_009904
   Evidence: PMID 10970790

68. MAR03615, EC 1.1.1.35
   H+ + NADPH + 3-oxo-cis-15-tetracosaenoyl-CoA ⇌ NADP+ + 3(S)-hydroxy-cis-15-tetracosaenoyl-CoA  (endoplasmic reticulum)
   Genes: V3C99_009904
   Evidence: PMID 10970790

69. MAR03616, EC 1.1.1.35
   3(S)-hydroxy-cis-15-tetracosaenoyl-CoA ⇌ H2O + trans,cis-2,15-tetracosadienoyl-CoA  (endoplasmic reticulum)
   Genes: V3C99_009904
   Evidence: PMID 10970790

70. MAR03617
   H+ + NADPH + trans,cis-2,15-tetracosadienoyl-CoA ⇌ (15Z)-tetracosenoyl-CoA + NADP+  (endoplasmic reticulum)
   Genes: V3C99_009904
   Evidence: PMID 10970790

Genes: V3C99_003195, V3C99_003238, V3C99_017659, V3C99_017408, V3C99_012063, V3C99_007524, V3C99_007782, V3C99_008394, V3C99_010365, V3C99_007688, V3C99_008382, V3C99_008516, V3C99_004091, V3C99_013654, V3C99_015552, V3C99_009904, V3C99_006593